Pathway figure: The pentaketide pathway of melanin synthesis with flavioline and 2-hydroxyjuglone (2-HJ)
Paper: Phytotoxins Produced by Fungi Associated with Grapevine Trunk Diseases. Anna Andolfi, et al. Toxins (Basel). 2011 Dec;3(12):1569-1605. PMC3268457, Figure 10

Caption: The pentaketide pathway of melanin synthesis with flavioline and 2-hydroxyjuglone (2-HJ). 1,3,6,8-tetrahydroxynaphthalene (1,3,6,8-THN); 1,3,8-tri- hydroxynaphthalene (1,3,8-THN); 1,2,4,5,7-pentahydroxynaphthalene (1,2,4,5,7-PHN); 5-hydroxyscytalone (5-HS); cis-4-hydroxyscytalone (4-HS); 1,2,4,5-tetrahydroxy- naphthalene (1,2,4,5-THN); 3,4,8-trihydroxytetralone (3,4,8-THT); 2,4,8-trihydroxy- tetralone (2,4,8-THT). (Reproduced with permission from the authors of [])
